Reaction: 4-Hydroxybenzoate + NADPH + Bromide + Oxygen + 2 H+ <=> 3-Bromo-4-hydroxybenzoate + NADP+ + 2 H2O
KEGG reaction R12015

[Equation]
4-Hydroxybenzoate + NADPH + Bromide + Oxygen + 2 H+ <=> 3-Bromo-4-hydroxybenzoate + NADP+ + 2 H2O

[Compounds]
- H2O (C00001, H2O)
- NADPH (C00005, C21H30N7O17P3)
- NADP+ (C00006, C21H29N7O17P3)
- Oxygen (C00007, O2)
- H+ (C00080, H)
- 4-Hydroxybenzoate (C00156, C7H6O3)
- Bromide (C01324, Br)
- 3-Bromo-4-hydroxybenzoate (C21850, C7H5BrO3)

[Substrate-product pairs]
- 4-Hydroxybenzoate / 3-Bromo-4-hydroxybenzoate (RC00949)

[Enzymes]
- 4-hydroxybenzoate brominase (decarboxylating) (EC 1.14.19.55)

[Comment]
- the first step of two-step reaction (see R12013, R12015+R12016)

[Cross-references]
- RHEA: 56355
